PKLR
Type: protein
Organism: Homo sapiens
Identifier: P30613
Protein name: Pyruvate kinase PKLR

Targets:
1. PKLR up-regulates the quantity of pyruvate (small molecule) by chemical modification. PMID 15996096
2. PKLR down-regulates the quantity of phosphonatoenolpyruvate (small molecule) by chemical modification. PMID 15996096